Pathway: D-ribose degradation
Organism: Lactiplantibacillus plantarum (strain ATCC BAA-793 / NCIMB 8826 / WCFS1) (Lactobacillus plantarum)

Class: Carbohydrate metabolism

Sub-pathway: D-ribose 5-phosphate from beta-D-ribopyranose
Step 1 of 2: D-ribose pyranase, gene rbsD (lp_3659), UniProt Q88RZ2, EC 5.4.99.62
  beta-D-ribopyranose = beta-D-ribofuranose [RHEA:25432]
  Location: Cytoplasm
  Evidence for the pathway: by sequence model
